CGAS–STING pathway
Beyond tumour suppression: cGAS‐STING pathway in urologic malignancies: Context‐dependent duality and therapeutic implications. Qi Wei, et al. Clin Transl Med. 2025 Nov;15(11). PMC12640615, F1

Overview of cGAS–STING pathway. Upon stimulation by physical or chemical factors, an imbalance between DNA damage and repair mechanisms occurs. Cytoplasmic release of damaged DNA fragments can be detected by cGAS. This recognition induces conformational changes in cGAS, forming a catalytic pocket that facilitates the synthesis of cGAMP. Binding of cGAMP to the STING–LBD terminates the dormant ER‐associated conformation of STING (dependent on STIM1 binding) and triggers its relocation to the Golgi. Within the Golgi, STING initiates TBK1 activation and recruitment, forming a STING–TBK1 complex that subsequently associates with IRF3. This ternary complex facilitates nuclear translocation of IRF3 and NF‐κB, which ultimately induces the production of IFN and various chemokines

Possible Homo sapiens genes, matched automatically to the figure's text: SLC19A1, CGAS, STIM1, TBK1, IRF3, CCL5, CXCL10
